NADH-quinone oxidoreductase subunit B
KEGG ortholog K00331
Symbol: nuoB
EC: 7.1.1.2

[Reactions catalysed]
Ubiquinone + NADH + H+ + 4 H+ <=> Ubiquinol + NAD+ + 4 H+ (R11945)
Ubiquinol + Acceptor <=> Ubiquinone + Reduced acceptor (R02166)

[Pathways]
Oxidative phosphorylation (map00190)
Metabolic pathways (map01100)

[Modules]
NADH:quinone oxidoreductase, prokaryotes (M00144)

[Functional classification]
Enzymes > 7. Translocases > 7.1  Catalysing the translocation of protons > 7.1.1  Linked to oxidoreductase reactions > 7.1.1.2  NADH:ubiquinone reductase (H+-translocating)

[Genes in model organisms]
Escherichia coli K-12 MG1655: nuoB
Mycobacterium tuberculosis H37Rv: nuoB
Pseudomonas aeruginosa PAO1: nuoB

[Cross-references]
COG: COG0377
GO: 0008137
TC: 3.D.1

[References]
Bongaerts J et al. Transcriptional regulation of the proton translocating NADH dehydrogenase genes (nuoA-N) of Escherichia coli by electron acceptors, electron donors and gene regulators. Mol Microbiol 16:521-34 (1995) PMID:7565112
Weidner U et al. The gene locus of the proton-translocating NADH: ubiquinone oxidoreductase in Escherichia coli. Organization of the 14 genes and relationship between the derived proteins and subunits of mitochondrial complex I. J Mol Biol 233:109-22 (1993) PMID:7690854
